Pathway figure: Two sets of instances of the stochastic bi-fan motif in the S
Paper: Network motif identification in stochastic networks. Rui Jiang, et al. Proc Natl Acad Sci U S A. 2006 Jun 20;103(25):9404-9409. PMC1480420, F2

Caption: Two sets of instances of the stochastic bi-fan motif in the S. cerevisiae regulatory network (). (A) Instances related to the high-osmolarity glycerol (HOG) response pathway. (B) Instances related to the nitrogen regulation process. (C) The “backup” mechanism in the HOG pathway. (D) The “balancing” mechanism in the nitrogen regulation process.
